Pathway figure: Integrative figure of molecular mechanism of traditional Chinese medicine (TCM) monomers-loaded exosomes for the treatment of cerebral ischemia and reperfusion (CI/R)
Paper: The biological roles of exosome-encapsulated traditional Chinese medicine monomers in neuronal disorders. Chen Pang, et al. J Pharm Anal. 2025 May;15(5). PMC12146543, F4
Text mining of the figure suggests these Homo sapiens genes: BAX, SOD1, GPX1, GAP43

Caption: Integrative figure of molecular mechanism of traditional Chinese medicine (TCM) monomers-loaded exosomes for the treatment of cerebral ischemia and reperfusion (CI/R). Curcumin (Cur), baicalin (Bai), quercetin (Que), and ginsenoside Rg1 (Rg1) encapsulated into naïve or engineered exosomes played neuroprotective roles in CI/R injury, including anti-oxidation, anti-apoptosis, pro-survival of neurons, enhancing the structure integrity of blood-brain barrier (BBB), and anti-inflammation via inhibiting reactive oxygen species (ROS) induced neurons apoptosis, decreasing tumor necrosis factor-α (TNF-α)/interleukin-1β (IL-1β), activating phosphatidylinositol 3-kinase (PI3K)/protein kinase B (Akt) signaling pathway. Nrf2: nuclear factor erythroid-2-related factor 2; SOD1: superoxide dismutase 1; Gpx-1: glutathione peroxidase 1; HO-1: heme oxygenase-1; NQO1: NAD(P)H quinone dehydrogenase 1; mAb: monoclonal antibody; Bcl-2: B-cell lymphoma-2; Bax: Bcl-2-associated X protein; Cyt c: Cytochrome c; cRGD: cyclo(Arg-Gly-Asp)
